MNXR156667: Exchange of 3Alpha-Hydroxy-5Beta-Androstan-17-One

Reaction: 3alpha-hydroxy-5beta-androstan-17-one (MNXM732617) [side 1] = 3alpha-hydroxy-5beta-androstan-17-one (MNXM732617) [side 2]
Mass and charge balanced. Transport between compartments.
Compounds:
- 3alpha-hydroxy-5beta-androstan-17-one (MNXM732617; chebi:28195), C19H30O2, charge 0, SMILES C[C@]12CC[C@@H](O)C[C@H]1CC[C@@H]1[C@@H]2CC[C@]2(C)C(=O)CC[C@@H]12

The same reaction in each source database:
- BiGG EX_ahandrostan_e (Exchange of 3Alpha-Hydroxy-5Beta-Androstan-17-One): 3alpha-Hydroxy-5beta-androstan-17-one [model boundary] = 3alpha-Hydroxy-5beta-androstan-17-one [extracellular]
- BiGG HMR_9177 (HMR 9177): 3alpha-Hydroxy-5beta-androstan-17-one [endoplasmic reticulum] = 3alpha-Hydroxy-5beta-androstan-17-one [cytosol]
- BiGG HMR_9178 (HMR 9178): 3alpha-Hydroxy-5beta-androstan-17-one [extracellular] = 3alpha-Hydroxy-5beta-androstan-17-one [cytosol]
- VMH HMR_9177: 3alpha-hydroxy-5beta-androstan-17-one [cytosol] => 3alpha-hydroxy-5beta-androstan-17-one [endoplasmic reticulum]
- VMH HMR_9178: 3alpha-hydroxy-5beta-androstan-17-one [cytosol] => 3alpha-hydroxy-5beta-androstan-17-one [extracellular]
